MNXR171505: (indol-3-yl)acetyl-L-aspartate amidohydrolase

Reaction: L-aspartate (MNXM1364497) + (indol-3-yl)acetate (MNXM383) = (indol-3-yl)acetyl-L-aspartate (MNXM8730) + H2O (WATER)
Mass and charge balanced.
Compounds:
- L-aspartate (MNXM1364497; chebi:29991), C4H6NO4, charge -1, SMILES [NH3+][C@@H](CC(=O)[O-])C(=O)[O-]
- (indol-3-yl)acetate (MNXM383; chebi:30854), C10H8NO2, charge -1, SMILES O=C([O-])CC1=CNC2=C1C=CC=C2
- (indol-3-yl)acetyl-L-aspartate (MNXM8730; chebi:133482), C14H12N2O5, charge -2, SMILES O=C([O-])C[C@H](NC(=O)CC1=CNC2=CC=CC=C12)C(=O)[O-]
- H2O (WATER; mnx:WATER), H2O, charge 0, SMILES [H]O[H]
EC numbers: 3.5.1.134 ((indol-3-yl)acetyl-L-aspartate hydrolase)

The same reaction in each source database:
- KEGG R12513 ((indol-3-yl)acetyl-L-aspartate amidohydrolase): (Indol-3-yl)acetyl-L-aspartate + H2O <=> Indole-3-acetate + L-Aspartate
- MetaCyc RXN-20753: (indol-3-yl)acetyl-L-aspartate + H2O => (indol-3-yl)acetate + L-aspartate
- Rhea 60428: (indol-3-yl)acetyl-L-aspartate + H2O = (indol-3-yl)acetate + L-aspartate
- ModelSEED rxn30813 (RXN-2946; reac_717): L-Aspartate + Indoleacetate = H2O + IAA-Asp
